MNXR169557: reaction in the MetaNetX namespace

Reaction: prostaglandin A2-S-(S)-glutathione (MNXM163563) = glutathione (MNXM490899) + prostaglandin A2 (MNXM7702)
Mass and charge balanced.
Compounds:
- prostaglandin A2-S-(S)-glutathione (MNXM163563; chebi:133769), C30H45N3O10S, charge -2, SMILES CCCCC[C@H](O)/C=C/[C@H]1[C@@H](SC[C@H](NC(=O)CC[C@H]([NH3+])C(=O)[O-])C(=O)NCC(=O)[O-])CC(=O)[C@@H]1C/C=C\CCCC(=O)[O-]
- glutathione (MNXM490899; chebi:57925), C10H16N3O6S, charge -1, SMILES [NH3+][C@@H](CCC(=O)N[C@@H](CS)C(=O)NCC(=O)[O-])C(=O)[O-]
- prostaglandin A2 (MNXM7702; chebi:133370), C20H29O4, charge -1, SMILES CCCCC[C@H](O)/C=C/[C@H]1C=CC(=O)[C@@H]1C/C=C\CCCC(=O)[O-]

The same reaction in each source database:
- Rhea 50800: prostaglandin A2 + glutathione = prostaglandin A2-S-(S)-glutathione
